Candidate Homo sapiens genes, from OCR of the figure and alias matching: PTEN, ERG, TMPRSS2

Caption: Model for possible sequence of genomic events in PCA progression. The acquisition of PTEN haplo-insufficiency in prostatic precursor results in a decrease in PTEN protein level, which could lead to genomic instability and the formation of high-grade prostatic intra-epithelial neoplasia (HGPIN). This genomic instability could facilitate ERG rearrangement, and together, synergistic co-operation between PTEN and ERG abnormalities is associated with early steps of PCA formation. Continuing genetic instability generates “PTEN null” subclones and allows the selective advantage for further tumor progression through activation of the Akt pathway. Modified from ().
Paper: Genomic Rearrangements of PTEN in Prostate Cancer. Sopheap Phin, et al. Front Oncol. 2013;3:240. PMC3775430, F5
Pathway figure: Model for possible sequence of genomic events in PCA progression
